Reaction catalysed:
- aldehydo-D-ribose 5-phosphate = D-ribulose 5-phosphate
Rhea reactions: aldehydo-D-ribose 5-phosphate = D-ribulose 5-phosphate (RHEA:14657)
Cofactors recorded on its proteins: Mg(2+) (1)
Pathways recorded on its proteins:
- Carbohydrate degradation; pentose phosphate pathway; D-ribose 5-phosphate from D-ribulose 5-phosphate (non-oxidative stage) (474)
- Carbohydrate metabolism; D-ribose degradation; D-ribose 5-phosphate from beta-D-ribopyranose (1)
- Carbohydrate biosynthesis; D-ribose 5-phosphate biosynthesis (1)

Swiss-Prot proteins (475 in 467 organisms):
- Acidithiobacillus ferrooxidans (strain ATCC 23270 / DSM 14882 / CIP 104768 / NCIMB 8455) (Ferrobacillus ferrooxidans (strain ATCC 23270)): rpiA (B7J5S6)
- Acidithiobacillus ferrooxidans (strain ATCC 53993 / BNL-5-31) (Leptospirillum ferrooxidans (ATCC 53993)): rpiA (B5ENJ5)
- Acinetobacter baumannii (strain AB0057): rpiA (B7I936)
- Acinetobacter baumannii (strain AB307-0294): rpiA (B7H207)
- Acinetobacter baumannii (strain ACICU): rpiA (B2I2V7)
- Acinetobacter baumannii (strain ATCC 17978 / DSM 105126 / CIP 53.77 / LMG 1025 / NCDC KC755 / 5377): rpiA (A3M5Z8)
- Acinetobacter baumannii (strain AYE): rpiA (B0V681)
- Acinetobacter baumannii (strain SDF): rpiA (B0VQK6)
- Acinetobacter baylyi (strain ATCC 33305 / BD413 / ADP1): rpiA (Q6FCI6)
- Actinobacillus pleuropneumoniae serotype 3 (strain JL03): rpiA (B0BR42)
- Actinobacillus pleuropneumoniae serotype 5b (strain L20): rpiA (A3N2A1)
- Actinobacillus pleuropneumoniae serotype 7 (strain AP76): rpiA (B3H285)
- Actinobacillus succinogenes (strain ATCC 55618 / DSM 22257 / CCUG 43843 / 130Z): rpiA (A6VQH4)
- Aeromonas hydrophila subsp. hydrophila (strain ATCC 7966 / DSM 30187 / BCRC 13018 / CCUG 14551 / JCM 1027 / KCTC 2358 / NCIMB 9240 / NCTC 8049): rpiA (A0KLT5)
- Aeromonas salmonicida (strain A449): rpiA (A4SLF3)
- Aeropyrum pernix (strain ATCC 700893 / DSM 11879 / JCM 9820 / NBRC 100138 / K1): rpiA (Q9YEA9)
- Afipia carboxidovorans (strain ATCC 49405 / DSM 1227 / KCTC 32145 / OM5) (Oligotropha carboxidovorans): rpiA (B6JE08)
- Agrobacterium fabrum (strain C58 / ATCC 33970) (Agrobacterium tumefaciens (strain C58)): rpiA (Q8UEZ0)
- Albidiferax ferrireducens (strain ATCC BAA-621 / DSM 15236 / T118) (Rhodoferax ferrireducens): rpiA (Q21WC3)
- Alcanivorax borkumensis (strain ATCC 700651 / DSM 11573 / NCIMB 13689 / SK2): rpiA (Q0VL94)
- Aliivibrio fischeri (strain ATCC 700601 / ES114) (Vibrio fischeri): rpiA (Q5E2Z6)
- Aliivibrio fischeri (strain MJ11) (Vibrio fischeri): rpiA (B5FAI8)
- Aliivibrio salmonicida (strain LFI1238) (Vibrio salmonicida (strain LFI1238)): rpiA (B6EKP6)
- Alkalilimnicola ehrlichii (strain ATCC BAA-1101 / DSM 17681 / MLHE-1): rpiA (Q0ACJ4)
- Arabidopsis thaliana (Mouse-ear cress): RPI1 (Q9C998), RPI2 (Q9ZU38), RPI3 (Q9S726), RPI4 (Q9FI13)
- Archaeoglobus fulgidus (strain ATCC 49558 / DSM 4304 / JCM 9628 / NBRC 100126 / VC-16): rpiA (O29319)
- Aromatoleum aromaticum (strain DSM 19018 / LMG 30748 / EbN1) (Azoarcus sp. (strain EbN1)): rpiA (Q5P7L9)
- Azoarcus olearius: rpiA (A1K9D7)
- Bacillus anthracis: rpiA (Q81PL1)
- Bacillus cereus (strain ATCC 10987 / NRS 248): rpiA (Q736S8)
- Bacillus cereus (strain ATCC 14579 / DSM 31 / CCUG 7414 / JCM 2152 / NBRC 15305 / NCIMB 9373 / NCTC 2599 / NRRL B-3711): rpiA (Q81CG8)
- Bacillus cereus (strain ZK / E33L): rpiA (Q63AF7)
- Bacillus mycoides (strain KBAB4) (Bacillus weihenstephanensis): rpiA (A9VID8)
- Bacillus thuringiensis subsp. konkukian (strain 97-27): rpiA (Q6HHU6)
- Bartonella bacilliformis (strain ATCC 35685 / KC583 / Herrer 020/F12,63): rpiA (A1USF7)
- Bartonella henselae (strain ATCC 49882 / DSM 28221 / CCUG 30454 / Houston 1) (Rochalimaea henselae): rpiA (Q6G3V6)
- Bartonella quintana (strain Toulouse) (Rochalimaea quintana): rpiA (Q6FZP1)
- Baumannia cicadellinicola subsp. Homalodisca coagulata: rpiA (Q1LSJ4)
- Bifidobacterium adolescentis (strain ATCC 15703 / DSM 20083 / NCTC 11814 / E194a): rpiA (A1A0A9)
- Bifidobacterium longum (strain DJO10A): rpiA (B3DQF7)
- Bifidobacterium longum (strain NCC 2705): rpiA (Q8G3X9)
- Bifidobacterium longum subsp. infantis (strain ATCC 15697 / DSM 20088 / JCM 1222 / NCTC 11817 / S12): rpiA (B7GN96)
- Blochmanniella floridana: rpiA (Q7VRG1)
- Blochmanniella pennsylvanica (strain BPEN): rpiA (Q493E8)
- Bordetella avium (strain 197N): rpiA (Q2KYQ1)
- Bordetella bronchiseptica (strain ATCC BAA-588 / NCTC 13252 / RB50) (Alcaligenes bronchisepticus): rpiA (Q7WH03)
- Bordetella parapertussis (strain 12822 / ATCC BAA-587 / NCTC 13253): rpiA (Q7W9Q5)
- Bordetella pertussis (strain Tohama I / ATCC BAA-589 / NCTC 13251): rpiA (Q7VWC1)
- Bordetella petrii (strain ATCC BAA-461 / DSM 12804 / CCUG 43448 / CIP 107267 / Se-1111R): rpiA (A9IJV4)
- Borrelia hermsii (strain HS1 / DAH): rpiA (B2S100)
- Borreliella afzelii (strain PKo) (Borrelia afzelii): rpiA (Q0SMJ6)
- Borreliella burgdorferi (strain ATCC 35210 / DSM 4680 / CIP 102532 / B31) (Borrelia burgdorferi): rpiA (O51601)
- Borreliella burgdorferi (strain ZS7) (Borrelia burgdorferi): rpiA (B7J2L2)
- Bos taurus (Bovine): RPIA (Q3T186)
- Bradyrhizobium diazoefficiens (strain JCM 10833 / BCRC 13528 / IAM 13628 / NBRC 14792 / USDA 110): rpiA (Q89NS9)
- Brucella melitensis biotype 1 (strain ATCC 23456 / CCUG 17765 / NCTC 10094 / 16M): rpiA (Q8YH30)
- Brucella suis biovar 1 (strain 1330): rpiA (Q8G0S7)
- Buchnera aphidicola subsp. Acyrthosiphon pisum (strain 5A): rpiA (B8D9J2)
- Buchnera aphidicola subsp. Acyrthosiphon pisum (strain APS) (Acyrthosiphon pisum symbiotic bacterium): rpiA (P57489)
- Buchnera aphidicola subsp. Acyrthosiphon pisum (strain Tuc7): rpiA (B8D7U4)
- Buchnera aphidicola subsp. Baizongia pistaciae (strain Bp): rpiA (Q89AD5)
- Buchnera aphidicola subsp. Schizaphis graminum (strain Sg): rpiA (Q8K9E2)
- Burkholderia ambifaria (strain ATCC BAA-244 / DSM 16087 / CCUG 44356 / LMG 19182 / AMMD) (Burkholderia cepacia (strain AMMD)): rpiA (Q0BFR5)
- Burkholderia ambifaria (strain MC40-6): rpiA (B1YPI1)
- Burkholderia cenocepacia (strain ATCC BAA-245 / DSM 16553 / LMG 16656 / NCTC 13227 / J2315 / CF5610) (Burkholderia cepacia (strain J2315)): rpiA (B4E852)
- Burkholderia cenocepacia (strain HI2424): rpiA (A0K724)
- Burkholderia lata (strain ATCC 17760 / DSM 23089 / LMG 22485 / NCIMB 9086 / R18194 / 383): rpiA (Q39GY0)
- Burkholderia mallei (strain ATCC 23344): rpiA (Q62K38)
- Burkholderia mallei (strain NCTC 10229): rpiA (A2S2I6)
- Burkholderia mallei (strain NCTC 10247): rpiA (A3MJY8)
- Burkholderia mallei (strain SAVP1): rpiA (A1V4B2)
- Burkholderia orbicola (strain AU 1054): rpiA (Q1BWM9)
- Burkholderia orbicola (strain MC0-3): rpiA (B1K0R9)
- Burkholderia pseudomallei (strain 1106a): rpiA (A3NUR6)
- Burkholderia pseudomallei (strain 1710b): rpiA (Q3JST3)
- Burkholderia pseudomallei (strain 668): rpiA (A3N919)
- Burkholderia pseudomallei (strain K96243): rpiA (Q63TU6)
- Burkholderia vietnamiensis (strain G4 / LMG 22486) (Burkholderia cepacia (strain R1808)): rpiA (A4JE17)
- Caenorhabditis elegans: rpia-1 (P41994)
- Candida albicans (strain SC5314 / ATCC MYA-2876) (Yeast): RKI1 (Q5AJ92)
- Candida glabrata (strain ATCC 2001 / BCRC 20586 / JCM 3761 / NBRC 0622 / NRRL Y-65 / CBS 138) (Yeast) (Nakaseomyces glabratus): RKI1 (Q6FLF8)
- Caulobacter sp. (strain K31): rpiA (B0T734)
- Caulobacter vibrioides (strain ATCC 19089 / CIP 103742 / CB 15) (Caulobacter crescentus): rpiA (Q9A5Z4)
- Caulobacter vibrioides (strain NA1000 / CB15N) (Caulobacter crescentus): rpiA (B8GYT0)
- Cereibacter sphaeroides (strain ATCC 17023 / DSM 158 / JCM 6121 / CCUG 31486 / LMG 2827 / NBRC 12203 / NCIMB 8253 / ATH 2.4.1.) (Rhodobacter sphaeroides): rpiA (Q3J101)
- Cereibacter sphaeroides (strain ATCC 17025 / ATH 2.4.3) (Rhodobacter sphaeroides): rpiA (A4WQX2)
- Cereibacter sphaeroides (strain ATCC 17029 / ATH 2.4.9) (Rhodobacter sphaeroides): rpiA (A3PL91)
- Cereibacter sphaeroides (strain KD131 / KCTC 12085) (Rhodobacter sphaeroides): rpiA (B9KKA1)
- Chlamydia abortus (strain DSM 27085 / S26/3) (Chlamydophila abortus): rpiA (Q5L5N7)
- Chlamydia caviae (strain ATCC VR-813 / DSM 19441 / 03DC25 / GPIC) (Chlamydophila caviae): rpiA (Q822P7)
- Chlamydia felis (strain Fe/C-56) (Chlamydophila felis): rpiA (Q254Z5)
- Chlamydia muridarum (strain MoPn / Nigg): rpiA (Q9PKI0)
- Chlamydia pneumoniae (Chlamydophila pneumoniae): rpiA (Q9Z942)
- Chlamydia trachomatis serovar A (strain ATCC VR-571B / DSM 19440 / HAR-13): rpiA (Q3KME9)
- Chlamydia trachomatis serovar D (strain ATCC VR-885 / DSM 19411 / UW-3/Cx): rpiA (O84215)
- Chlamydia trachomatis serovar L2 (strain ATCC VR-902B / DSM 19102 / 434/Bu): rpiA (B0B9W3)
- Chlamydia trachomatis serovar L2b (strain UCH-1/proctitis): rpiA (B0BBJ3)
- Chloroflexus aggregans (strain MD-66 / DSM 9485): rpiA (B8G2V0)
- Chloroflexus aurantiacus (strain ATCC 29364 / DSM 637 / Y-400-fl): rpiA (B9LCG3)
- Chloroflexus aurantiacus (strain ATCC 29366 / DSM 635 / J-10-fl): rpiA (A9WIA0)
- Chromobacterium violaceum (strain ATCC 12472 / DSM 30191 / JCM 1249 / CCUG 213 / NBRC 12614 / NCIMB 9131 / NCTC 9757 / MK): rpiA (Q7NYL4)
- Colwellia psychrerythraea (strain 34H / ATCC BAA-681) (Vibrio psychroerythus): rpiA (Q485H8)
- Coxiella burnetii (strain CbuG_Q212) (Coxiella burnetii (strain Q212)): rpiA (B6J3K5)
- Coxiella burnetii (strain CbuK_Q154) (Coxiella burnetii (strain Q154)): rpiA (B6J4C4)
- Coxiella burnetii (strain Dugway 5J108-111): rpiA (A9KBD3)
- Coxiella burnetii (strain RSA 331 / Henzerling II): rpiA (A9NBF7)
- Coxiella burnetii (strain RSA 493 / Nine Mile phase I): rpiA (Q83FB4)
- Cryptococcus deneoformans (strain B-3501A) (Cryptococcus neoformans var. neoformans serotype D): RKI1 (P0CR19)
- Cryptococcus deneoformans (strain JEC21 / ATCC MYA-565) (Cryptococcus neoformans var. neoformans serotype D): RKI1 (P0CR18)
- Cupriavidus necator (strain ATCC 17699 / DSM 428 / KCTC 22496 / NCIMB 10442 / H16 / Stanier 337) (Ralstonia eutropha): rpiA (Q0K980)
- Cupriavidus pinatubonensis (strain JMP 134 / LMG 1197) (Cupriavidus necator (strain JMP 134)): rpiA (Q46ZK1)
- Cupriavidus taiwanensis (strain DSM 17343 / BCRC 17206 / CCUG 44338 / CIP 107171 / LMG 19424 / R1) (Ralstonia taiwanensis (strain LMG 19424)): rpiA (B3R1I3)
- Cyanothece sp. (strain PCC 7425 / ATCC 29141): rpiA (B8HN58)
- Debaryomyces hansenii (strain ATCC 36239 / CBS 767 / BCRC 21394 / JCM 1990 / NBRC 0083 / IGC 2968) (Yeast) (Torulaspora hansenii): RKI1 (Q6BYI4)
- Deinococcus radiodurans (strain ATCC 13939 / DSM 20539 / JCM 16871 / CCUG 27074 / LMG 4051 / NBRC 15346 / NCIMB 9279 / VKM B-1422 / R1): rpiA (Q9RW24)
- Desulfatibacillum aliphaticivorans: rpiA (B8FL28)
- Dichelobacter nodosus (strain VCS1703A): rpiA (A5EVM0)
- Dictyostelium discoideum (Social amoeba): rpiA (Q551C2)
- Dinoroseobacter shibae (strain DSM 16493 / NCIMB 14021 / DFL 12): rpiA (A8LIN0)
- Edwardsiella ictaluri (strain 93-146): rpiA (O52398)
- Enterobacter cloacae: rpiA (Q8RLY6)
- Enterococcus faecalis (strain ATCC 700802 / V583): rpiA (Q839H2)
- Eremothecium gossypii (strain ATCC 10895 / CBS 109.51 / FGSC 9923 / NRRL Y-1056) (Yeast) (Ashbya gossypii): RKI1 (Q75CJ6)
- Erwinia tasmaniensis (strain DSM 17950 / CFBP 7177 / CIP 109463 / NCPPB 4357 / Et1/99): rpiA (B2VF17)
- Escherichia coli (strain 55989 / EAEC): rpiA (B7LFH2)
- Escherichia coli (strain ATCC 8739 / DSM 1576 / NBRC 3972 / NCIMB 8545 / WDCM 00012 / Crooks): rpiA (B1IT89)
- Escherichia coli (strain K12 / DH10B): rpiA (B1XEJ9)
- Escherichia coli (strain K12 / MC4100 / BW2952): rpiA (C5A0I5)
- Escherichia coli (strain K12): rpiA (P0A7Z0), rpiB (P37351)
- Escherichia coli (strain SE11): rpiA (B6I746)
- Escherichia coli (strain SMS-3-5 / SECEC): rpiA (B1LDB5)
- Escherichia coli O127:H6 (strain E2348/69 / EPEC): rpiA (B7UHW1)
- Escherichia coli O139:H28 (strain E24377A / ETEC): rpiA (A7ZR23)
- Escherichia coli O157:H7: rpiA (P0A7Z2)
- Escherichia coli O157:H7 (strain EC4115 / EHEC): rpiA (B5YQA8)
- Escherichia coli O17:K52:H18 (strain UMN026 / ExPEC): rpiA (B7N7F6)
- Escherichia coli O1:K1 / APEC: rpiA (A1AFA2)
- Escherichia coli O45:K1 (strain S88 / ExPEC): rpiA (B7MM99)
- Escherichia coli O6:H1 (strain CFT073 / ATCC 700928 / UPEC): rpiA (P0A7Z1)
- Escherichia coli O6:K15:H31 (strain 536 / UPEC): rpiA (Q0TDT9)
- Escherichia coli O7:K1 (strain IAI39 / ExPEC): rpiA (B7NHX4)
- Escherichia coli O8 (strain IAI1): rpiA (B7LYT1)
- Escherichia coli O81 (strain ED1a): rpiA (B7MZL0)
- Escherichia coli O9:H4 (strain HS): rpiA (A8A454)
- Escherichia fergusonii (strain ATCC 35469 / DSM 13698 / CCUG 18766 / IAM 14443 / JCM 21226 / LMG 7866 / NBRC 102419 / NCTC 12128 / CDC 0568-73): rpiA (B7LPC8)
- Exiguobacterium artemiae (strain DSM 17290 / CCUG 55495 / CIP 109462 / JCM 13490 / 255-15) (Exiguobacterium sibiricum): rpiA (B1YEE3)
- Francisella philomiragia subsp. philomiragia (strain ATCC 25017 / CCUG 19701 / FSC 153 / O#319-036): rpiA (B0TY81)
- Francisella tularensis subsp. holarctica (strain FTNF002-00 / FTA): rpiA (A7NBA0)
- Francisella tularensis subsp. holarctica (strain LVS): rpiA (Q2A467)
- Francisella tularensis subsp. mediasiatica (strain FSC147): rpiA (B2SG83)
- Francisella tularensis subsp. novicida (strain ATCC 15482 / CCUG 33449 / U112): rpiA (A0Q756)
- Francisella tularensis subsp. tularensis (strain FSC 198): rpiA (Q14H27)
- Francisella tularensis subsp. tularensis (strain SCHU S4 / Schu 4): rpiA (Q5NFM5)
- Francisella tularensis subsp. tularensis (strain WY96-3418): rpiA (A4IYN5)
- Fructilactobacillus sanfranciscensis (strain ATCC 27651 / DSM 20451 / JCM 5668 / CCUG 30143 / KCTC 3205 / NCIMB 702811 / NRRL B-3934 / L-12) (Lactobacillus sanfranciscensis): rbsK/rbiA (P83534)
- Gillisella ampelina (strain ATCC BAA-846 / DSM 112012 / S4) (Agrobacterium vitis): rpiA (B9JW57)
- Glaesserella parasuis serovar 5 (strain SH0165) (Haemophilus parasuis): rpiA (B8F5R1)
- Gloeobacter violaceus (strain ATCC 29082 / PCC 7421): rpiA (Q7NPM5)
- Gloeothece citriformis (strain PCC 7424) (Cyanothece sp. (strain PCC 7424)): rpiA (B7KIR2)
- Gluconobacter oxydans (strain 621H) (Gluconobacter suboxydans): rpiA (Q5FQ98)
- Haemophilus ducreyi (strain 35000HP / ATCC 700724): rpiA (Q7VP95)
- Haemophilus influenzae (strain 86-028NP): rpiA (Q4QN79)
- Haemophilus influenzae (strain ATCC 51907 / DSM 11121 / KW20 / Rd): rpiA (P44725)
- Haemophilus influenzae (strain PittEE): rpiA (A5UA25)
- Haemophilus influenzae (strain PittGG): rpiA (A5UGX5)
- Hahella chejuensis (strain KCTC 2396): rpiA (Q2SN31)
- Haloarcula marismortui (strain ATCC 43049 / DSM 3752 / JCM 8966 / VKM B-1809) (Halobacterium marismortui): rpiA (Q5UZD7)
- Halobacterium salinarum (strain ATCC 29341 / DSM 671 / R1): rpiA (B0R7H0)
- Halobacterium salinarum (strain ATCC 700922 / JCM 11081 / NRC-1) (Halobacterium halobium): rpiA (Q9HN33)
- Haloquadratum walsbyi (strain DSM 16790 / HBSQ001): rpiA (Q18E67)
- Halorubrum lacusprofundi (strain ATCC 49239 / DSM 5036 / JCM 8891 / ACAM 34): rpiA (B9LU09)
- Herminiimonas arsenicoxydans: rpiA (A4G433)
- Histophilus somni (strain 129Pt) (Haemophilus somnus): rpiA (Q0I101)
- Histophilus somni (strain 2336) (Haemophilus somnus): rpiA (B0URT3)
- Homo sapiens (Human): RPIA (P49247)
- Hydrogenovibrio crunogenus (strain DSM 25203 / XCL-2) (Thiomicrospira crunogena): rpiA (Q31FB3)
- Idiomarina loihiensis (strain ATCC BAA-735 / DSM 15497 / L2-TR): rpiA (Q5QVB3)
- Jannaschia sp. (strain CCS1): rpiA (Q28MH0)
- Janthinobacterium sp. (strain Marseille) (Minibacterium massiliensis): rpiA (A6T0F1)
- Klebsiella pneumoniae subsp. pneumoniae (strain ATCC 700721 / MGH 78578): rpiA (A6TDS5)
- Klebsiella variicola (strain 342) (Klebsiella pneumoniae): rpiA (B5XUC4)
- Kluyveromyces lactis (strain ATCC 8585 / CBS 2359 / DSM 70799 / NBRC 1267 / NRRL Y-1140 / WM37) (Yeast) (Candida sphaerica): RKI1 (Q6CTD5)
- Korarchaeum cryptofilum (strain OPF8): rpiA (B1L7D5)
- Lacticaseibacillus paracasei (strain ATCC 334 / BCRC 17002 / CCUG 31169 / CIP 107868 / KCTC 3260 / NRRL B-441) (Lactobacillus paracasei): rpiA (Q034H8)
- Lactiplantibacillus plantarum (strain ATCC BAA-793 / NCIMB 8826 / WCFS1) (Lactobacillus plantarum): rpiA (Q88YY5)
- Lactobacillus acidophilus (strain ATCC 700396 / NCK56 / N2 / NCFM): rpiA (Q5FLF6)
- Lactobacillus delbrueckii subsp. bulgaricus (strain ATCC 11842 / DSM 20081 / BCRC 10696 / JCM 1002 / NBRC 13953 / NCIMB 11778 / NCTC 12712 / WDCM 00102 / Lb 14): rpiA (Q1GBA8)
- Lactobacillus delbrueckii subsp. bulgaricus (strain ATCC BAA-365 / Lb-18): rpiA (Q04BQ8)
- Lactobacillus gasseri (strain ATCC 33323 / DSM 20243 / BCRC 14619 / CIP 102991 / JCM 1131 / KCTC 3163 / NCIMB 11718 / NCTC 13722 / AM63): rpiA (Q045B8)
- Lactobacillus helveticus (strain DPC 4571): rpiA (A8YU42)
- Lactobacillus johnsonii (strain CNCM I-12250 / La1 / NCC 533): rpiA (Q74KF3)
- Lactococcus lactis subsp. cremoris (strain MG1363): rpiA (A2RP28)
- Lactococcus lactis subsp. cremoris (strain SK11): rpiA (Q02VQ6)
- Lactococcus lactis subsp. lactis (strain IL1403) (Streptococcus lactis): rpiA (Q9CDI7)
- Laribacter hongkongensis (strain HLHK9): rpiA (C1D560)
- Legionella pneumophila (strain Corby): rpiA (A5I9R2)
- Legionella pneumophila (strain Lens): rpiA (Q5X0C7)
- Legionella pneumophila (strain Paris): rpiA (Q5X8Y4)
- Legionella pneumophila subsp. pneumophila (strain Philadelphia 1 / ATCC 33152 / DSM 7513): rpiA (Q5ZZB7)
- Leptothrix cholodnii (strain ATCC 51168 / LMG 8142 / SP-6) (Leptothrix discophora (strain SP-6)): rpiA (B1Y3C2)
- Levilactobacillus brevis (strain ATCC 367 / BCRC 12310 / CIP 105137 / JCM 1170 / LMG 11437 / NCIMB 947 / NCTC 947) (Lactobacillus brevis): rpiA (Q03SV2)
- Limosilactobacillus reuteri (strain DSM 20016) (Lactobacillus reuteri): rpiA (A5VI94)
- Limosilactobacillus reuteri subsp. reuteri (strain JCM 1112) (Lactobacillus reuteri): rpiA (B2G5S0)
- Listeria innocua serovar 6a (strain ATCC BAA-680 / CLIP 11262): rpiA (Q92D46), rpiB (Q92EU5)
- Listeria monocytogenes serotype 4b (strain CLIP80459): rpiA (C1L1P6)
- Listeria monocytogenes serotype 4b (strain F2365): rpiA (Q721J0)
- Listeria monocytogenes serovar 1/2a (strain ATCC BAA-679 / EGD-e): rpiA (Q8Y8D3)
- Lodderomyces elongisporus (strain ATCC 11503 / CBS 2605 / JCM 1781 / NBRC 1676 / NRRL YB-4239) (Yeast) (Saccharomyces elongisporus): RKI1 (A5DXV6)
- Mannheimia succiniciproducens (strain KCTC 0769BP / MBEL55E): rpiA (Q65RQ9)
- Maricaulis maris (strain MCS10) (Caulobacter maris): rpiA (Q0AR22)
- Marinobacter nauticus (strain ATCC 700491 / DSM 11845 / VT8) (Marinobacter aquaeolei): rpiA (A1U689)
- Marinomonas sp. (strain MWYL1): rpiA (A6W2V3)
- Mesorhizobium japonicum (strain LMG 29417 / CECT 9101 / MAFF 303099) (Mesorhizobium loti (strain MAFF 303099)): rpiA (Q98ML9)
- Methanocaldococcus jannaschii (strain ATCC 43067 / DSM 2661 / JAL-1 / JCM 10045 / NBRC 100440) (Methanococcus jannaschii): rpiA (Q58998)
- Methanococcus aeolicus (strain ATCC BAA-1280 / DSM 17508 / OCM 812 / Nankai-3): rpiA (A6UUZ8)
- Methanococcus maripaludis (strain C5 / ATCC BAA-1333): rpiA (A4FWY7)
- Methanococcus maripaludis (strain C6 / ATCC BAA-1332): rpiA (A9AAC4)
- Methanococcus maripaludis (strain C7 / ATCC BAA-1331): rpiA (A6VGC9)
- Methanococcus maripaludis (strain DSM 14266 / JCM 13030 / NBRC 101832 / S2 / LL): rpiA (Q6LY04)
- Methanococcus vannielii (strain ATCC 35089 / DSM 1224 / JCM 13029 / OCM 148 / SB): rpiA (A6UPJ0)
- Methanoregula boonei (strain DSM 21154 / JCM 14090 / 6A8): rpiA (A7I6S5)
- Methanosarcina acetivorans (strain ATCC 35395 / DSM 2834 / JCM 12185 / C2A): rpiA (Q8TQ69)
- Methanosarcina mazei (strain ATCC BAA-159 / DSM 3647 / Goe1 / Go1 / JCM 11833 / OCM 88) (Methanosarcina frisia): rpiA (Q8Q0R3)
- Methanothermobacter thermautotrophicus (strain ATCC 29096 / DSM 1053 / JCM 10044 / NBRC 100330 / Delta H) (Methanobacterium thermoautotrophicum): rpiA (P72012)
- Methylibium petroleiphilum (strain ATCC BAA-1232 / LMG 22953 / PM1): rpiA (A2SHQ1)
- Methylobacterium radiotolerans (strain ATCC 27329 / DSM 1819 / JCM 2831 / NBRC 15690 / NCIMB 10815 / 0-1): rpiA (B1M272)
- Methylococcus capsulatus (strain ATCC 33009 / NCIMB 11132 / Bath): rpiA (Q60BV9)
- Methylorubrum extorquens (strain CM4 / NCIMB 13688) (Methylobacterium extorquens): rpiA (B7L2C9)
- Methylorubrum extorquens (strain PA1) (Methylobacterium extorquens): rpiA (A9W537)
- Methylorubrum populi (strain ATCC BAA-705 / NCIMB 13946 / BJ001) (Methylobacterium populi): rpiA (B1Z896)
- Meyerozyma guilliermondii (strain ATCC 6260 / CBS 566 / DSM 6381 / JCM 1539 / NBRC 10279 / NRRL Y-324) (Yeast) (Candida guilliermondii): RKI1 (A5DFH6)
- Mus musculus (Mouse): Rpia (P47968)
- Mycobacterium bovis (strain ATCC BAA-935 / AF2122/97): rpiB (Q7TYI9)
- Mycobacterium leprae (strain TN): rpiB (Q9CBY1)
- Mycobacterium tuberculosis (strain ATCC 25618 / H37Rv): rpiB (P9WKD7)
- Mycobacterium tuberculosis (strain CDC 1551 / Oshkosh): rpiB (P9WKD6)
- Mycolicibacterium paratuberculosis (strain ATCC BAA-968 / K-10) (Mycobacterium paratuberculosis): rpiB (Q73XM4)
- Mycoplasmoides genitalium (strain ATCC 33530 / DSM 19775 / NCTC 10195 / G37) (Mycoplasma genitalium): rpiB (P47636)
- Mycoplasmoides pneumoniae (strain ATCC 29342 / M129 / Subtype 1) (Mycoplasma pneumoniae): rpiB (P53527)
- Mycosarcoma maydis (Corn smut fungus) (Ustilago maydis): RKI1 (Q4P6V4)
- Natronomonas pharaonis (strain ATCC 35678 / DSM 2160 / CIP 103997 / JCM 8858 / NBRC 14720 / NCIMB 2260 / Gabara) (Halobacterium pharaonis): rpiA (Q3ITP9)
- Neisseria gonorrhoeae (strain ATCC 700825 / FA 1090): rpiA (Q5F831)
- Neisseria gonorrhoeae (strain NCCP11945): rpiA (B4RL16)
- Neisseria meningitidis serogroup A / serotype 4A (strain DSM 15465 / Z2491): rpiA (Q9JTM5)
- Neisseria meningitidis serogroup B (strain ATCC BAA-335 / MC58): rpiA (Q9JYM6)
- Neisseria meningitidis serogroup C (strain 053442): rpiA (A9M0U5)
- Neisseria meningitidis serogroup C / serotype 2a (strain ATCC 700532 / DSM 15464 / FAM18): rpiA (A1KUU8)
- Nitrobacter hamburgensis (strain DSM 10229 / NCIMB 13809 / X14): rpiA (Q1QN95)
- Nitrobacter winogradskyi (strain ATCC 25391 / DSM 10237 / CIP 104748 / NCIMB 11846 / Nb-255): rpiA (Q3STA8)
- Nitrosococcus oceani (strain ATCC 19707 / BCRC 17464 / JCM 30415 / NCIMB 11848 / C-107): rpiA (Q3J7S6)
- Nitrosomonas europaea (strain ATCC 19718 / CIP 103999 / KCTC 2705 / NBRC 14298): rpiA (Q82TX6)
- Nitrosospira multiformis (strain ATCC 25196 / NCIMB 11849 / C 71): rpiA (Q2YBX7)
- Nostoc sp. (strain PCC 7120 / SAG 25.82 / UTEX 2576): rpiA (Q8YYG2)
- Oceanobacillus iheyensis (strain DSM 14371 / CIP 107618 / JCM 11309 / KCTC 3954 / HTE831): rpiA1 (Q8EN78), rpiA2 (Q8EMZ1)
- Paraburkholderia phymatum (strain DSM 17167 / CIP 108236 / LMG 21445 / STM815) (Burkholderia phymatum): rpiA (B2JKP8)
- Paraburkholderia phytofirmans (strain DSM 17436 / LMG 22146 / PsJN) (Burkholderia phytofirmans): rpiA (B2T3F4)
- Paraburkholderia xenovorans (strain LB400): rpiA (Q13ZQ5)
- Parasynechococcus marenigrum (strain WH8102): rpiA (Q7U8K8)
- Parvibaculum lavamentivorans (strain DS-1 / DSM 13023 / NCIMB 13966): rpiA (A7HS32)
- Pasteurella multocida (strain Pm70): rpiA (P57961)
- Pectobacterium atrosepticum (strain SCRI 1043 / ATCC BAA-672) (Erwinia carotovora subsp. atroseptica): rpiA (Q6D093)
- Pectobacterium carotovorum subsp. carotovorum (strain PC1): rpiA (C6DF34)
- Pediococcus pentosaceus (strain ATCC 25745 / CCUG 21536 / LMG 10740 / 183-1w): rpiA (Q03E35)
- Photobacterium profundum (strain SS9): rpiA (Q6LMP0)
- Photorhabdus laumondii subsp. laumondii (strain DSM 15139 / CIP 105565 / TT01) (Photorhabdus luminescens subsp. laumondii): rpiA (Q7N189)
- Picosynechococcus sp. (strain ATCC 27264 / PCC 7002 / PR-6) (Agmenellum quadruplicatum): rpiA (B1XL11)
- Picrophilus torridus (strain ATCC 700027 / DSM 9790 / JCM 10055 / NBRC 100828 / KAW 2/3): rpiA (Q6L1K2)
- Plasmodium falciparum (isolate 3D7): PF3D7_0514600 (Q8I3W2)
- Polaromonas sp. (strain JS666 / ATCC BAA-500): rpiA (Q129M0)
- Polynucleobacter asymbioticus (strain DSM 18221 / CIP 109841 / QLW-P1DMWA-1) (Polynucleobacter necessarius subsp. asymbioticus): rpiA (A4SYB4)
- Polynucleobacter necessarius subsp. necessarius (strain STIR1): rpiA (B1XU95)
- Prochlorococcus marinus (strain MIT 9211): rpiA (A9BCI0)
- Prochlorococcus marinus (strain MIT 9303): rpiA (A2C6S4)
- Prochlorococcus marinus (strain MIT 9312): rpiA (Q318Q3)
- Prochlorococcus marinus (strain MIT 9313): rpiA (Q7V5N8)
- Prochlorococcus marinus (strain NATL1A): rpiA (A2C4N6)
- Prochlorococcus marinus (strain NATL2A): rpiA (Q46J18)
- Prochlorococcus marinus (strain SARG / CCMP1375 / SS120): rpiA (Q7VA25)
- Prochlorococcus marinus subsp. pastoris (strain CCMP1986 / NIES-2087 / MED4): rpiA (Q7V003)
- Proteus mirabilis (strain HI4320): rpiA (B4F0Q0)
- Protochlamydia amoebophila (strain UWE25): rpiA (Q6MC00)
- Pseudoalteromonas atlantica (strain T6c / ATCC BAA-1087): rpiA (Q15Q28)
- Pseudomonas aeruginosa (strain ATCC 15692 / DSM 22644 / CIP 104116 / JCM 14847 / LMG 12228 / 1C / PRS 101 / PAO1): rpiA (Q9I6G1)
- Pseudomonas aeruginosa (strain LESB58): rpiA (B7V2P3)
- Pseudomonas aeruginosa (strain UCBPP-PA14): rpiA (Q02U86)
- Pseudomonas entomophila (strain DSM 28517 / CCUG 61470 / CECT 7985 / L48): rpiA (Q1I3B8)
- Pseudomonas fluorescens (strain ATCC BAA-477 / NRRL B-23932 / Pf-5): rpiA (Q4K469)
- Pseudomonas fluorescens (strain Pf0-1): rpiA (Q3K535)
- Pseudomonas fluorescens (strain SBW25): rpiA (C3K3R7)
- Pseudomonas paraeruginosa (strain DSM 24068 / PA7) (Pseudomonas aeruginosa (strain PA7)): rpiA (A6UYD2)
- Pseudomonas putida (strain ATCC 47054 / DSM 6125 / CFBP 8728 / NCIMB 11950 / KT2440): rpiA (Q88CN0)
- Pseudomonas putida (strain ATCC 700007 / DSM 6899 / JCM 31910 / BCRC 17059 / LMG 24140 / F1): rpiA (A5WAL5)
- Pseudomonas putida (strain GB-1): rpiA (B0KP28)
- Pseudomonas putida (strain W619): rpiA (B1J2A2)
- Pseudomonas savastanoi pv. phaseolicola (strain 1448A / Race 6) (Pseudomonas syringae pv. phaseolicola (strain 1448A / Race 6)): rpiA (Q48CC1)
- Pseudomonas syringae pv. syringae (strain B728a): rpiA (Q4ZLU8)
- Pseudomonas syringae pv. tomato (strain ATCC BAA-871 / DC3000): rpiA (Q87UK7)
- Psychromonas ingrahamii (strain DSM 17664 / CCUG 51855 / 37): rpiA (A1SSJ0)
- Pyrococcus abyssi (strain GE5 / Orsay): rpiA (Q9V0L6)
- Pyrococcus furiosus (strain ATCC 43587 / DSM 3638 / JCM 8422 / Vc1): rpiA (Q8U1F0)
- Pyrococcus horikoshii (strain ATCC 700860 / DSM 12428 / JCM 9974 / NBRC 100139 / OT-3): rpiA (O50083)
- Ralstonia nicotianae (strain ATCC BAA-1114 / GMI1000) (Ralstonia solanacearum): rpiA (Q8Y013)
- Ralstonia pickettii (strain 12J): rpiA (B2U9W6)
- Rhizobium etli (strain ATCC 51251 / DSM 11541 / JCM 21823 / NBRC 15573 / CFN 42): rpiA (Q2K7M6)
- Rhizobium etli (strain CIAT 652): rpiA (B3PPZ4)
- Rhizobium johnstonii (strain DSM 114642 / LMG 32736 / 3841) (Rhizobium leguminosarum bv. viciae): rpiA (Q1MFT6)
- Rhizobium leguminosarum bv. trifolii (strain WSM2304): rpiA (B5ZRL6)
- Rhizobium meliloti (strain 1021) (Ensifer meliloti) (Sinorhizobium meliloti): rpiA (Q92PB8)
- Rhizobium rhizogenes (strain K84 / ATCC BAA-868) (Agrobacterium radiobacter): rpiA (B9JFX9)
- Rhodopseudomonas palustris (strain ATCC BAA-98 / CGA009): rpiA (Q6N8C3)
- Rhodopseudomonas palustris (strain BisA53): rpiA (Q07Q53)
- Rhodopseudomonas palustris (strain BisB18): rpiA (Q216Q6)
- Rhodopseudomonas palustris (strain BisB5): rpiA (Q139E9)
- Rhodopseudomonas palustris (strain HaA2): rpiA (Q2IUM8)
- Rhodopseudomonas palustris (strain TIE-1): rpiA (B3QCR0)
- Rippkaea orientalis (strain PCC 8801 / RF-1) (Cyanothece sp. (strain PCC 8801)): rpiA (B7K6D3)
- Roseiflexus castenholzii (strain DSM 13941 / HLO8): rpiA (A7NNA4)
- Roseiflexus sp. (strain RS-1): rpiA (A5UXC5)
- Roseobacter denitrificans (strain ATCC 33942 / OCh 114) (Erythrobacter sp. (strain OCh 114)) (Roseobacter denitrificans): rpiA (Q168R5)
- Ruegeria pomeroyi (strain ATCC 700808 / DSM 15171 / DSS-3) (Silicibacter pomeroyi): rpiA (Q5LTT5)
- Ruegeria sp. (strain TM1040) (Silicibacter sp.): rpiA (Q1GF74)
- Ruthia magnifica subsp. Calyptogena magnifica: rpiA (A1AVQ5)
- Saccharomyces cerevisiae (strain ATCC 204508 / S288c) (Baker's yeast): RKI1 (Q12189)
- Saccharomyces cerevisiae (strain YJM789) (Baker's yeast): RKI1 (A6ZNU5)
- Saccharophagus degradans (strain 2-40 / ATCC 43961 / DSM 17024): rpiA (Q21F87)
- Salmonella arizonae (strain ATCC BAA-731 / CDC346-86 / RSK2980): rpiA (A9MRG2)
- Salmonella choleraesuis (strain SC-B67): rpiA (Q57K52)
- Salmonella enteritidis PT4 (strain P125109): rpiA (B5QXJ0)
- Salmonella gallinarum (strain 287/91 / NCTC 13346): rpiA (B5RE24)
- Salmonella paratyphi A (strain AKU_12601): rpiA (B5BFM8)
- Salmonella paratyphi A (strain ATCC 9150 / SARB42): rpiA (Q5PJH1)
- Salmonella paratyphi B (strain ATCC BAA-1250 / SPB7): rpiA (A9N3P6)
- Salmonella paratyphi C (strain RKS4594): rpiA (C0PY37)
- Salmonella typhi: rpiA (P66693)
- Salmonella typhimurium (strain LT2 / SGSC1412 / ATCC 700720): rpiA (P66692)
- Scheffersomyces stipitis (strain ATCC 58785 / CBS 6054 / NBRC 10063 / NRRL Y-11545) (Yeast) (Pichia stipitis): RKI1 (A3LP13)
- Schizosaccharomyces pombe (strain 972 / ATCC 24843) (Fission yeast): rki1 (Q9UTL3)
- Shewanella amazonensis (strain ATCC BAA-1098 / SB2B): rpiA (A1S982)
- Shewanella baltica (strain OS155 / ATCC BAA-1091): rpiA (A3D7R0)
- Shewanella baltica (strain OS185): rpiA (A6WRS7)
- Shewanella baltica (strain OS195): rpiA (A9L0P5)
- Shewanella baltica (strain OS223): rpiA (B8E4U3)
- Shewanella denitrificans (strain OS217 / ATCC BAA-1090 / DSM 15013): rpiA (Q12Q96)
- Shewanella frigidimarina (strain NCIMB 400): rpiA (Q086W4)
- Shewanella loihica (strain ATCC BAA-1088 / PV-4): rpiA (A3QB49)
- Shewanella oneidensis (strain ATCC 700550 / JCM 31522 / CIP 106686 / LMG 19005 / NCIMB 14063 / MR-1): rpiA (Q8EHR7)
- Shewanella pealeana (strain ATCC 700345 / ANG-SQ1): rpiA (A8H0Q6)
- Shewanella piezotolerans (strain WP3 / JCM 13877): rpiA (B8CJW7)
- Shewanella putrefaciens (strain CN-32 / ATCC BAA-453): rpiA (A4Y9L3)
- Shewanella sediminis (strain HAW-EB3): rpiA (A8FRN6)
- Shewanella sp. (strain ANA-3): rpiA (A0KTU4)
- Shewanella sp. (strain MR-4): rpiA (Q0HLL3)
- Shewanella sp. (strain MR-7): rpiA (Q0HXZ4)
- Shewanella sp. (strain W3-18-1): rpiA (A1RGR8)
- Shewanella woodyi (strain ATCC 51908 / MS32): rpiA (B1KFT2)
- Shigella boydii serotype 18 (strain CDC 3083-94 / BS512): rpiA (B2U0T0)
- Shigella boydii serotype 4 (strain Sb227): rpiA (Q31WH4)
- Shigella dysenteriae serotype 1 (strain Sd197): rpiA (Q32BX5)
- Shigella flexneri: rpiA (P0A7Z3)
- Shigella flexneri serotype 5b (strain 8401): rpiA (Q0T0Y5)
- Shigella sonnei (strain Ss046): rpiA (Q3YXV7)
- Shouchella clausii (strain KSM-K16) (Alkalihalobacillus clausii): rpiA (Q5WCM4)
- Sinorhizobium fredii (strain NBRC 101917 / NGR234): rpiA (C3MDE7)
- Sinorhizobium medicae (strain WSM419) (Ensifer medicae): rpiA (A6U9T4)
- Sodalis glossinidius (strain morsitans): rpiA (Q2NRE0)
- Sphingopyxis alaskensis (strain DSM 13593 / LMG 18877 / RB2256) (Sphingomonas alaskensis): rpiA (Q1GX07)
- Staphylococcus aureus (strain COL): rpiA (Q5HDM1)
- Staphylococcus aureus (strain MRSA252): rpiA (Q6GE99)
- Staphylococcus aureus (strain MSSA476): rpiA (Q6G6Y5)
- Staphylococcus aureus (strain MW2): rpiA (P66696)
- Staphylococcus aureus (strain Mu50 / ATCC 700699): rpiA (P66694)
- Staphylococcus aureus (strain N315): rpiA (P66695)
- Staphylococcus epidermidis (strain ATCC 12228 / FDA PCI 1200): rpiA (Q8CRC8)
- Staphylococcus epidermidis (strain ATCC 35984 / DSM 28319 / BCRC 17069 / CCUG 31568 / BM 3577 / RP62A): rpiA (Q5HLQ9)
- Staphylococcus haemolyticus (strain JCSC1435): rpiA (Q4L8J6)
- Stenotrophomonas maltophilia (strain K279a): rpiA (B2FT30)
- Stenotrophomonas maltophilia (strain R551-3): rpiA (B4SI18)
- Streptococcus agalactiae serotype III (strain NEM316): rpiA (Q8E4Y6)
- Streptococcus agalactiae serotype Ia (strain ATCC 27591 / A909 / CDC SS700): rpiA (Q3K0S0)
- Streptococcus agalactiae serotype V (strain ATCC BAA-611 / 2603 V/R): rpiA (Q8DZC6)
- Streptococcus equi subsp. equi (strain 4047): rpiA (C0M7X6)
- Streptococcus equi subsp. zooepidemicus (strain H70): rpiA (C0ME44)
- Streptococcus equi subsp. zooepidemicus (strain MGCS10565): rpiA (B4U3E7)
- Streptococcus gordonii (strain Challis / ATCC 35105 / BCRC 15272 / CH1 / DL1 / V288): rpiA (A8AXN9)
- Streptococcus mutans serotype c (strain ATCC 700610 / UA159): rpiA (Q8DTT9)
- Streptococcus pneumoniae (strain 70585): rpiA (C1C6G3)
- Streptococcus pneumoniae (strain ATCC 700669 / Spain 23F-1): rpiA (B8ZNH8)
- Streptococcus pneumoniae (strain ATCC BAA-255 / R6): rpiA (Q8DQD1)
- Streptococcus pneumoniae (strain Hungary19A-6): rpiA (B1IAZ7)
- Streptococcus pneumoniae (strain JJA): rpiA (C1CDH6)
- Streptococcus pneumoniae (strain P1031): rpiA (C1CJR7)
- Streptococcus pneumoniae (strain Taiwan19F-14): rpiA (C1CS62)
- Streptococcus pneumoniae serotype 19F (strain G54): rpiA (B5E3K1)
- Streptococcus pneumoniae serotype 2 (strain D39 / NCTC 7466): rpiA (Q04L82)
- Streptococcus pneumoniae serotype 4 (strain ATCC BAA-334 / TIGR4): rpiA (Q97RI7)
- Streptococcus pyogenes serotype M1: rpiA (P66697)
- Streptococcus pyogenes serotype M12 (strain MGAS2096): rpiA (Q1JC89)
- Streptococcus pyogenes serotype M12 (strain MGAS9429): rpiA (Q1JM73)
- Streptococcus pyogenes serotype M18 (strain MGAS8232): rpiA (Q8P1C5)
- Streptococcus pyogenes serotype M2 (strain MGAS10270): rpiA (Q1JHB8)
- Streptococcus pyogenes serotype M28 (strain MGAS6180): rpiA (Q48U18)
- Streptococcus pyogenes serotype M3 (strain ATCC BAA-595 / MGAS315): rpiA (P0DF26)
- Streptococcus pyogenes serotype M3 (strain SSI-1): rpiA (P0DF27)
- Streptococcus pyogenes serotype M4 (strain MGAS10750): rpiA (Q1J737)
- Streptococcus pyogenes serotype M49 (strain NZ131): rpiA (B5XL07)
- Streptococcus pyogenes serotype M5 (strain Manfredo): rpiA (A2RF13)
- Streptococcus pyogenes serotype M6 (strain ATCC BAA-946 / MGAS10394): rpiA (Q5XCL6)
- Streptococcus sanguinis (strain SK36): rpiA (A3CNA9)
- Streptococcus suis (strain 05ZYH33): rpiA (A4VWC6)
- Streptococcus suis (strain 98HAH33): rpiA (A4W2M7)
- Streptococcus thermophilus (strain ATCC BAA-250 / LMG 18311): rpiA (Q5M481)
- Streptococcus thermophilus (strain ATCC BAA-491 / LMD-9): rpiA (Q03KJ8)
- Streptococcus thermophilus (strain CNRZ 1066): rpiA (Q5LZM5)
- Streptococcus uberis (strain ATCC BAA-854 / 0140J): rpiA (B9DUK4)
- Stutzerimonas stutzeri (strain A1501) (Pseudomonas stutzeri): rpiA (A4VGK9)
- Sus scrofa (Pig): RPIA (A2TLM1)
- Synechococcus sp. (strain ATCC 27144 / PCC 6301 / SAUG 1402/1) (Anacystis nidulans): rpiA (Q5N3J1)
- Synechococcus sp. (strain CC9311): rpiA (Q0I7L2)
- Synechococcus sp. (strain CC9605): rpiA (Q3AHX1)
- Synechococcus sp. (strain CC9902): rpiA (Q3AZA8)
- Synechococcus sp. (strain JA-3-3Ab) (Cyanobacteria bacterium Yellowstone A-Prime): rpiA (Q2JSC9)
- Synechococcus sp. (strain RCC307): rpiA (A5GVF8)
- Synechococcus sp. (strain WH7803): rpiA (A5GNH7)
- Synechocystis sp. (strain ATCC 27184 / PCC 6803 / Kazusa): rpiA (Q55766)
- Teredinibacter turnerae (strain ATCC 39867 / T7901): rpiA (C5BMC8)
- Thermococcus kodakarensis (strain ATCC BAA-918 / JCM 12380 / KOD1) (Pyrococcus kodakaraensis (strain KOD1)): rpiA (Q5JH26)
- Thermomicrobium roseum (strain ATCC 27502 / DSM 5159 / P-2): rpiA (B9KYD3)
- Thermoplasma acidophilum (strain ATCC 25905 / DSM 1728 / JCM 9062 / NBRC 15155 / AMRC-C165): rpiA (Q9HJT5)
- Thermoplasma volcanium (strain ATCC 51530 / DSM 4299 / JCM 9571 / NBRC 15438 / GSS1): rpiA (Q97AU2)
- Thermosynechococcus vestitus (strain NIES-2133 / IAM M-273 / BP-1): rpiA (Q8DJF2)
- Thermus thermophilus (strain ATCC 27634 / DSM 579 / HB8): rpiA (Q5SIR5)
- Thermus thermophilus (strain ATCC BAA-163 / DSM 7039 / HB27): rpiA (Q72J47)
- Thioalkalivibrio sulfidiphilus (strain HL-EbGR7): rpiA (B8GNF8)
- Thiobacillus denitrificans (strain ATCC 25259 / T1): rpiA (Q3SGD3)
- Tolumonas auensis (strain DSM 9187 / NBRC 110442 / TA 4): rpiA (C4L7L6)
- Treponema denticola (strain ATCC 35405 / DSM 14222 / CIP 103919 / JCM 8153 / KCTC 15104): rpiA (Q73M68)
- Treponema pallidum (strain DSM 117211 / Nichols): rpiA (O83625)
- Treponema pallidum subsp. pallidum (strain SS14): rpiA (B2S3K6)
- Trichodesmium erythraeum (strain IMS101): rpiA (Q111U2)
- Trichormus variabilis (strain ATCC 29413 / PCC 7937) (Anabaena variabilis): rpiA (Q3M4J7)
- Vanderwaltozyma polyspora (strain ATCC 22028 / DSM 70294 / BCRC 21397 / CBS 2163 / NBRC 10782 / NRRL Y-8283 / UCD 57-17) (Kluyveromyces polysporus): RKI1 (A7TLF7)
- Vesicomyosocius okutanii subsp. Calyptogena okutanii (strain HA): rpiA (A5CXI2)
- Vibrio atlanticus (strain LGP32) (Vibrio splendidus (strain Mel32)): rpiA (B7VK98)
- Vibrio campbellii (strain ATCC BAA-1116): rpiA (A7MTQ9)
- Vibrio cholerae serotype O1 (strain ATCC 39315 / El Tor Inaba N16961): rpiA (Q9KP93)
- Vibrio cholerae serotype O1 (strain ATCC 39541 / Classical Ogawa 395 / O395): rpiA (A5F5G0)
- Vibrio cholerae serotype O1 (strain M66-2): rpiA (C3LR22)
- Vibrio parahaemolyticus serotype O3:K6 (strain RIMD 2210633): rpiA (Q87LL9)
- Vibrio vulnificus (strain CMCP6): rpiA (Q8DC93)
- Vibrio vulnificus (strain YJ016): rpiA (Q7MHL9)
- Wigglesworthia glossinidia brevipalpis: rpiA (Q8D252)
- Xanthomonas campestris pv. campestris (strain 8004): rpiA (Q4UYA0)
- Xanthomonas campestris pv. campestris (strain ATCC 33913 / DSM 3586 / NCPPB 528 / LMG 568 / P 25): rpiA (Q8P5S1)
- Xanthomonas campestris pv. campestris (strain B100): rpiA (B0RP81)
- Xanthomonas citri pv. citri (strain 306): rpiA (Q8PH49)
- Xanthomonas euvesicatoria pv. vesicatoria (strain 85-10) (Xanthomonas campestris pv. vesicatoria): rpiA (Q3BPQ4)
- Xanthomonas oryzae pv. oryzae (strain KACC10331 / KXO85): rpiA (Q5H3U0)
- Xanthomonas oryzae pv. oryzae (strain MAFF 311018): rpiA (Q2P6P9)
- Xanthomonas oryzae pv. oryzae (strain PXO99A): rpiA (B2SLM6)
- Xylella fastidiosa (strain 9a5c): rpiA (Q9PBX0)
- Xylella fastidiosa (strain M12): rpiA (B0U767)
- Xylella fastidiosa (strain Temecula1 / ATCC 700964): rpiA (Q87D89)
- Yarrowia lipolytica (strain CLIB 122 / E 150) (Yeast) (Candida lipolytica): RKI1 (Q6CFH4)
- Yersinia enterocolitica serotype O:8 / biotype 1B (strain NCTC 13174 / 8081): rpiA (A1JPP4)
- Yersinia pestis: rpiA1 (Q8ZHH8), rpiA2 (Q8ZGJ9)
- Yersinia pseudotuberculosis serotype I (strain IP32953): rpiA1 (Q666Q7), rpiA2 (Q66CS8)
- Yersinia pseudotuberculosis serotype IB (strain PB1/+): rpiA (B2K0R4)

This is EC 5.3.1.6, ribose-5-phosphate isomerase.
Other names: 5-phosphoribose isomerase; D-ribose-5-phosphate ketol-isomerase; phosphopentoseisomerase; phosphopentosisomerase; phosphoriboisomerase; ribose 5-phosphate epimerase; ribose phosphate isomerase
Class: Isomerases (EC 5.-.-.-) > Intramolecular oxidoreductases (EC 5.3.-.-) > Interconverting aldoses and ketoses (EC 5.3.1.-)
Comments:
- Also acts on D-ribose 5-diphosphate and D-ribose 5-triphosphate.
